# Dubamine
KEGG compound C10661

[Properties]
  Formula: C16H11NO2
  Exact mass: 249.0790
  Mol weight: 249.26

[Classification]
  Phytochemical compounds > Alkaloids > Alkaloids derived from tryptophan and anthranilic acid > Quinoline alkaloids

[Cross-references]
  CAS: 6808-65-7
  PubChem: 12844
  KNApSAcK: C00002152
  NIKKAJI: J13.638G
